# Proto-oncogene tyrosine-protein kinase receptor Ret (gene RET, UniProt P07949, HMDBP01526, locus 10q11.2); also called Cadherin family member 12, Proto-oncogene c-Ret

Organism: Homo sapiens
Type: enzyme
EC: 2.7.10.1
Location: Membrane; Single-pass type I membrane protein
General function: Involved in calcium ion binding
Specific function: Probable receptor with tyrosine-protein kinase activity; important for development
Domains: Pkinase_Tyr (PF07714), Cadherin (PF00028)

## Associated metabolites
Adenosine triphosphate; ADP

## Gene Ontology
Component: cell part; membrane
Function: cation binding; calcium ion binding; protein kinase activity; protein tyrosine kinase activity; binding; transferase activity, transferring phosphorus-containing groups; transferase activity; catalytic activity; kinase activity; nucleoside binding; purine nucleoside binding; adenyl nucleotide binding; adenyl ribonucleotide binding; metal ion binding; atp binding; protein binding; ion binding
Process: cell adhesion; metabolic process; cell-cell adhesion; homophilic cell adhesion; protein amino acid phosphorylation; phosphorylation; cellular process; phosphate metabolic process; phosphorus metabolic process; cellular metabolic process

## References
PMID 19369195, PMID 16959974, PMID 12000816, PMID 10439047, PMID 17344846, PMID 2660074, PMID 3078962, PMID 3037315, PMID 2734021, PMID 2406025, PMID 10980597, PMID 11061555, PMID 14711813, PMID 12787916, PMID 16928683, PMID 9359036, PMID 9067749, PMID 8103403, PMID 8099202, PMID 7704557, PMID 7911697, PMID 7915165, PMID 7849720, PMID 7874109, PMID 7881414, PMID 7906866, PMID 8114938, PMID 8114939, PMID 7906417, PMID 8625130, PMID 7860065, PMID 7633441, PMID 7581377, PMID 8595427, PMID 7845675, PMID 7784092, PMID 9043870, PMID 8557249, PMID 8807338, PMID 8626834, PMID 9097963, PMID 9090527, PMID 9259198, PMID 9360560, PMID 9398735, PMID 9094028, PMID 9223675, PMID 9294615, PMID 9497256, PMID 9677065, PMID 9760196, PMID 9384613, PMID 9452064, PMID 9452077, PMID 9506724, PMID 9621513, PMID 10090908, PMID 10484767, PMID 10323403, PMID 10522989, PMID 10826520, PMID 10612852, PMID 10618407, PMID 11692159, PMID 12086152, PMID 14566559, PMID 18252215